EC 4.1.1.62: gentisate decarboxylase (BRENDA)
Reaction: 2,5-Dihydroxybenzoate = hydroquinone + CO2
Class: Lyases > Carbon-carbon lyases > Carboxy-lyases
Synonyms: Decarboxylase, gentisate, 2,5-Dihydroxybenzoate decarboxylase
KEGG pathways: Microbial metabolism in diverse environments; Tyrosine metabolism

Grant, D.J.W.; Patel, J.C. The non-oxidative decarboxylation of p-hydroxybenzoic acid, gentisic acid, protocatechuic acid and gallic acid by Klebsiella aerogenes (Aerobacter aerogenes) (1969), Antonie van Leeuwenhoek, 35, 325-343.
Organisms: Klebsiella aerogenes
Protein: identical with Aerobacter aerogenes
Natural substrates and products: constitutive enzyme
Substrates and products: 2,5-Dihydroxybenzoate -> Hydroquinone + CO2
Localisation: intracellular
pH optimum: 5.9
pH range: 4.5-7 (pH 4.5: about 45% of maximal activity, pH 7.0: about 60% of maximal activity)